Tyrosine, Tryptophan, and Phenylalanine Metabolism in Escherichia coli O103:H2 str. 12009
Subsystem of iECO103_1326, a genome-scale metabolic model of Escherichia coli O103:H2 str. 12009. It holds 23 reactions and 24 genes.

reaction | equation | compartment | EC | gene rule | PMID
3-deoxy-D-arabino-heptulosonate 7-phosphate synthetase | D-Erythrose 4-phosphate + H2O + Phosphoenolpyruvate => 2-Dehydro-3-deoxy-D-arabino-heptonate 7-phosphate + Phosphate | cytosol | 2.5.1.54 | aroF or aroG or aroH | -
3-dehydroquinate synthase | 2-Dehydro-3-deoxy-D-arabino-heptonate 7-phosphate => 3-Dehydroquinate + Phosphate | cytosol | 4.2.3.4 | aroB | -
3-dehydroquinate dehydratase, irreversible | 3-Dehydroquinate => 3-Dehydroshikimate + H2O | cytosol | 4.2.1.10 | aroD | -
Shikimate dehydrogenase | 3-Dehydroshikimate + H+ + NADPH <=> NADP+ + Shikimate | cytosol | 1.1.1.25, 1.1.1.282 | ydiB or aroE | -
Shikimate kinase | ATP + Shikimate => ADP + H+ + Shikimate 5-phosphate | cytosol | 2.7.1.71 | aroK or aroL | -
3-phosphoshikimate 1-carboxyvinyltransferase | Phosphoenolpyruvate + Shikimate 5-phosphate <=> 5-O-(1-Carboxyvinyl)-3-phosphoshikimate + Phosphate | cytosol | 2.5.1.19 | aroA | -
Chorismate synthase | 5-O-(1-Carboxyvinyl)-3-phosphoshikimate => Chorismate + Phosphate | cytosol | 4.2.3.5 | aroC | -
Anthranilate synthase | Chorismate + L-Glutamine => Anthranilate + L-Glutamate + H+ + Pyruvate | cytosol | 4.1.3.27 | trpD and trpE | -
Acetyl-CoA:anthranilate acetyltransferase | Acetyl-CoA + Anthranilate => N-Acetylanthranilate + CoA | cytosol | - | nhoA | -
Anthranilate phosphoribosyltransferase | Anthranilate + 5-Phospho-alpha-D-ribose 1-diphosphate => Diphosphate + N-(5-Phospho-D-ribosyl)anthranilate | cytosol | 2.4.2.18 | trpD | -
Phosphoribosylanthranilate isomerase (irreversible) | N-(5-Phospho-D-ribosyl)anthranilate => 1-(2-Carboxyphenylamino)-1-deoxy-D-ribulose 5-phosphate | cytosol | 5.3.1.24 | trpC | -
Indole-3-glycerol-phosphate synthase | 1-(2-Carboxyphenylamino)-1-deoxy-D-ribulose 5-phosphate + H+ => C'-(3-Indolyl)-glycerol 3-phosphate + CO2 + H2O | cytosol | 4.1.1.48 | trpC | -
Tryptophan synthase (indoleglycerol phosphate) | C'-(3-Indolyl)-glycerol 3-phosphate + L-Serine => Glyceraldehyde 3-phosphate + H2O + L-Tryptophan | cytosol | 4.2.1.20 | trpA and trpB | -
Tryptophanase (L-tryptophan) | H2O + L-Tryptophan <=> Indole + Ammonium + Pyruvate | cytosol | 4.1.99.1 | tnaA | -
Tryptophan synthase (indole) | Indole + L-Serine => H2O + L-Tryptophan | cytosol | 4.2.1.122, 4.2.1.20 | trpA and trpB | -
Tryptophan synthase (indoleglycerol phosphate) | C'-(3-Indolyl)-glycerol 3-phosphate => Glyceraldehyde 3-phosphate + Indole | cytosol | 4.1.2.8, 4.2.1.20 | trpA and trpB | -
Phenylalanine transaminase | 2-Oxoglutarate + L-Phenylalanine <=> L-Glutamate + Phenylpyruvate | cytosol | 2.6.1.57, 2.6.1.5, 2.6.1.9, 2.6.1.1 | tyrB or aspC or ilvE | -
Tyrosine transaminase | 2-Oxoglutarate + L-Tyrosine <=> 3-(4-Hydroxyphenyl)pyruvate + L-Glutamate | cytosol | 2.6.1.57, 2.6.1.5, 2.6.1.9, 2.6.1.1 | tyrB or aspC | -
Chorismate mutase | Chorismate => Prephenate | cytosol | 5.4.99.5 | pheA or tyrA | -
Prephenate dehydrogenase | NAD+ + Prephenate => 3-(4-Hydroxyphenyl)pyruvate + CO2 + NADH | cytosol | 1.3.1.12 | tyrA | -
Prephenate dehydratase | H+ + Prephenate => CO2 + H2O + Phenylpyruvate | cytosol | 4.2.1.91, 4.2.1.51 | pheA | -
Quinate dehydrogenase | NAD+ + Quinate <=> 3-Dehydroquinate + 2 H+ + NADH | cytosol | 1.1.1.24, 1.1.1.282 | ydiB | -
Phospho-L-tyrosine phosphatase (periplasmic) | H2O + Phosphotyrosine => Phosphate + L-Tyrosine | periplasm | - | aphA | -